TREM2 activated by LDL. (Human)
Organism: Homo sapiens
Type: Gene Ontology causal activity model
Gene products: SYK, TREM2, TYROBP

Activities in causal order:
1. transmembrane signaling receptor activity, enabled by TREM2 [PMID 30333625]
   input: TYROBP [PMID 29518356]
   occurs in: plasma membrane (part of microglial cell) [PMID 27477018]
   part of: cellular response to lipoprotein particle stimulus [PMID 27477018]
   small-molecule activator (+): low-density lipoprotein cholesterol (located in extracellular region)
   directly positively regulates (+) step 2 (TYROBP protein-macromolecule adaptor activity) [PMID 29518356]

2. protein-macromolecule adaptor activity, enabled by TYROBP [PMID 23459077]
   input: SYK [PMID 23459077]
   occurs in: plasma membrane (part of microglial cell) [PMID 23459077]
   part of: cellular response to amyloid-beta [PMID 23459077]
   directly positively regulates (+) step 3 (SYK protein tyrosine kinase activity) [PMID 23459077]

3. protein tyrosine kinase activity, enabled by SYK [GO_REF:0000024]
   occurs in: cytoplasm (part of microglial cell) [GO_REF:0000024]
   part of: cellular response to amyloid-beta [PMID 29518356]
Other statements:
- extracellular region